EC 4.3.3.6: pyridoxal 5'-phosphate synthase (glutamine hydrolysing) (BRENDA) (part 1 of 2)
Reaction: D-ribose 5-phosphate + D-glyceraldehyde 3-phosphate + L-glutamine = pyridoxal 5'-phosphate + L-glutamate + 3 H2O + phosphate
Class: Lyases > Carbon-nitrogen lyases > Amine-lyases
Synonyms: Pdx1, PDX2, PdxS, Ph1355, PLP synthase, PLP-synthase complex, pyridoxal 5'-phosphate synthase, pyridoxal 5-phosphate synthase, pyridoxal 5-phosphate synthase Snz1, pyridoxal biosynthesis lyase, pyridoxal biosynthesis lyase PdxS, Rv2606c, Snz1
BRENDA pathways: glutamate and glutamine metabolism; vitamin B6 metabolism
KEGG pathways: Alanine, aspartate and glutamate metabolism
MetaCyc pathways: L-asparagine biosynthesis III (tRNA-dependent); L-citrulline biosynthesis; L-glutamate biosynthesis I; L-glutamine degradation I; ammonia assimilation cycle III; glutaminyl-tRNAgln biosynthesis via transamidation; pyridoxal 5'-phosphate biosynthesis II

Hanes, J.W.; Keresztes, I.; Begley, T.P. Trapping of a chromophoric intermediate in the Pdx1-catalyzed biosynthesis of pyridoxal 5'-phosphate (2008), Angew. Chem. Int. Ed. Engl., 47, 2102-2105.
Organisms: Bacillus subtilis
Substrates and products: D-ribose 5-phosphate + D-glyceraldehyde 3-phosphate + L-glutamine -> pyridoxal 5'-phosphate + L-glutamate + 3 H2O + phosphate

Wallner, S.; Neuwirth, M.; Flicker, K.; Tews, I.; Macheroux, P. Dissection of contributions from invariant amino acids to complex formation and catalysis in the heteromeric pyridoxal 5-phosphate synthase complex from Bacillus subtilis (2009), Biochemistry, 48, 1928-1935.
Organisms: Bacillus subtilis
Protein: glsA1 (O31465) (Pdx2, glutaminase subunit)
Substrates and products: D-ribose 5-phosphate + D-glyceraldehyde 3-phosphate + L-glutamine L-glutamine binding triggers a cascade of conformational changes of Pdx2 (glutaminase subunit) that leads to a structure favorable for Pdx1 (pyridoxal 5'-phosphate synthase subunit) binding; products: pyridoxal 5'-phosphate + L-glutamate + 3 H2O + phosphate
Variants: D99A mutant of Pdx1 (pyridoxal 5'-phosphate synthase subunit), 5% of the pyridoxal 5'-phosphate synthase activity compared to wild-type enzyme with L-glutamine as N-donor, 17.2% of the glutaminase activity compared to wild-type enzyme; E15A mutant of Pdx2 (glutaminase subunit), 280% of the glutaminase activity compared to wild-type activity, Pdx2 (glutaminase subunit) complex with Pdx1 (pyridoxal 5'-phosphate synthase subunit); E48A mutant of Pdx2 (glutaminase subunit), no glutaminase activity in complex with Pdx1 (pyridoxal 5'-phosphate synthase subunit); K18A mutant of Pdx1 (pyridoxal 5'-phosphate synthase subunit), 40.5% of the pyridoxal 5'-phosphate synthase activity compared to wild-type enzyme with L-glutamine as N-donor, 64.5% of the glutaminase activity compared to wild-type enzyme; Q10A mutant of Pdx2 (glutaminase subunit), 94% of the glutaminase activity compared to wild-type activity, Pdx2 (glutaminase subunit) complex with Pdx1 (pyridoxal 5'-phosphate synthase subunit); Q10E mutant of Pdx2 (glutaminase subunit), 2% of the glutaminase activity compared to wild-type activity, Pdx2 (glutaminase subunit) complex with Pdx1 (pyridoxal 5'-phosphate synthase subunit); Q10N mutant of Pdx2 (glutaminase subunit), 34% of the glutaminase activity compared to wild-type activity, Pdx2 (glutaminase subunit) complex with Pdx1 (pyridoxal 5'-phosphate synthase subunit); R106A mutant of Pdx2 (glutaminase subunit), no glutaminase activity in complex with Pdx1 (pyridoxal 5'-phosphate synthase subunit); R135A mutant of Pdx2 (glutaminase subunit), no glutaminase activity in complex with Pdx1 (pyridoxal 5'-phosphate synthase subunit); S75A mutant of Pdx1 (pyridoxal 5'-phosphate synthase subunit), 51% of the pyridoxal 5'-phosphate synthase activity compared to wild-type enzyme with L-glutamine as N-donor, 84% of the glutaminase activity compared to wild-type enzyme
Temperature optimum: 37 assay
Cloning: expression in Escherichia coli

Burns, K.E.; Xiang, Y.; Kinsland, C.L.; McLafferty, F.W.; Begley, T.P. Reconstitution and biochemical characterization of a new pyridoxal-5'-phosphate biosynthetic pathway (2005), J. Am. Chem. Soc., 127, 3682-3683.
Organisms: Bacillus subtilis
Substrates and products: D-ribose 5-phosphate + D-glyceraldehyde 3-phosphate + L-glutamine -> pyridoxal 5'-phosphate + L-glutamate + 3 H2O + phosphate (the ammonia generated at the YaaE active site is channelled to the active site of YaaD where pyridoxal 5'-phosphate formation occurs)
Variants: K149A (mutant enzyme does not form an adduct with ribulose-5-phosphate)
Names used: PLP synthase

Raschle, T.; Amrhein, N.; Fitzpatrick, T.B. On the two components of pyridoxal 5'-phosphate synthase from Bacillus subtilis (2005), J. Biol. Chem., 280, 32291-32300.
Organisms: Bacillus subtilis
Natural substrates and products: D-ribose 5-phosphate + D-glyceraldehyde 3-phosphate + L-glutamine -> pyridoxal 5'-phosphate + L-glutamate + 3 H2O + phosphate (the enzyme is involved in vitamin B6 biosynthesis)
Substrates and products: D-ribose 5-phosphate + D-glyceraldehyde 3-phosphate + L-glutamine -> pyridoxal 5'-phosphate + L-glutamate + 3 H2O + phosphate (two proteins form a complex that functions as a glutamine amidotransferase, with YaaE as the glutaminase domain and YaaD as the acceptor and pyridoxal 5'-phosphate synthesis domain. The synthase reaction can also utilize an external ammonium source but, in contrast to other glutamine amidotransferases, is dependent on YaaE under certain conditions); D-ribose 5-phosphate + D-glyceraldehyde 3-phosphate + NH3 -> pyridoxal 5'-phosphate + 4 H2O + phosphate (two proteins form a complex that functions as a glutamine amidotransferase, with YaaE as the glutaminase domain and YaaD as the acceptor and pyridoxal 5'-phosphate synthesis domain. Both the glutaminase and synthase reactions are dependent on the respective protein partner. The synthase reaction can also utilize an external ammonium source but, in contrast to other glutamine amidotransferases, is dependent on YaaE under certain conditions); L-glutamine + H2O -> L-glutamate + NH3 (two proteins form a complex that functions as a glutamine amidotransferase, with YaaE as the glutaminase domain and YaaD as the acceptor and pyridoxal 5'-phosphate synthesis domain. Glutaminase activity of YaaE is only detected in the presence of its partner protein YaaD. A 1:1 stoichiometry of both proteins appears to be optimal for activity)
Metals and ions: 1.0 mM Mn2+, Mg2+, Co2+, Ca2+, Ni2+, Fe3+, Fe2+, Cu3+, Cu2+, or Zn2+ has no effect on activity
Inhibitors (-): acivicin (inhibition of the glutaminase domain YuaaD, and thus pyridoxal 5'-phosphate synthesis)
KM: 0.068 mM for D-ribose 5-phosphate (pH 8.0, 37°C); 0.077 mM for D-glyceraldehyde 3-phosphate (pH 8.0, 37°C); 0.99 mM for L-glutamine (pH 8.0, 37°C)
kcat: 0.00033 s-1 for D-ribose 5-phosphate (pH 8.0, 37°C); 0.127 s-1 for L-glutamine (pH 8.0, 37°C)
kcat/KM: 0.044 mM-1 s-1 for D-ribose 5-phosphate (pH 8.0, 37°C); 0.128 mM-1 s-1 for L-glutamine (pH 8.0, 37°C)
pH optimum: 8 (assay at)
Temperature optimum: 37 °C (assay at)

Raschle, T.; Arigoni, D.; Brunisholz, R.; Rechsteiner, H.; Amrhein, N.; Fitzpatrick, T.B. Reaction mechanism of pyridoxal 5'-phosphate synthase. Detection of an enzyme-bound chromophoric intermediate (2007), J. Biol. Chem., 282, 6098-6105.
Organisms: Bacillus subtilis
Substrates and products: D-ribose 5-phosphate + D-glyceraldehyde 3-phosphate + L-glutamine -> pyridoxal 5'-phosphate + L-glutamate + 3 H2O + phosphate (preference of D-ribose 5-phosphate compared to D-ribulose 5-phosphate. Characterization of a novel chromophoric reaction intermediate. The chromophoric group of this intermediate is appended to the epsilon-amino group of Lys81 and that the new residue has the composition C5H6O2, corresponding to the elimination of one equivalent of inorganic phosphate, one molecule of water one additional proton from the original protonated imine adduct); D-ribulose 5-phosphate + D-glyceraldehyde 3-phosphate + L-glutamine -> ? (preference of D-ribose 5-phosphate compared to D-ribulose 5-phosphate)
KM: 0.126 mM for D-ribose 5-phosphate (pH 8.0, 37°C, wild-type enzyme); 0.185 mM for D-ribose 5-phosphate (pH 8.0, 37°C, mutant enzyme K149R)
kcat: 0.00033 s-1 for D-ribose 5-phosphate (pH 8.0, 37°C, mutant enzyme K149R); 0.00067 s-1 for D-ribose 5-phosphate (pH 8.0, 37°C, free pyridoxal 5'-phosphate synthase subunit (Pdx1)); 0.0007 s-1 for D-ribulose 5-phosphate (pH 8.0, 37°C, free pyridoxal 5'-phosphate synthase subunit (Pdx1)); 0.004 s-1 for D-ribose 5-phosphate (pH 8.0, 37°C, wild-type enzyme)
kcat/KM: 0.0018 mM-1 s-1 for D-ribose 5-phosphate (pH 8.0, 37°C, mutant enzyme K149R); 0.03 mM-1 s-1 for D-ribose 5-phosphate (pH 8.0, 37°C, wild-type enzyme)
Variants: H170N (catalytically incompetent mutant of glutaminase subunit Pdx2); K149A (mutant of pyridoxal 5'-phosphate synthase subunit (Pdx1) does not form the imine adduct); K149R (mutant of pyridoxal 5'-phosphate synthase subunit (Pdx1) retains the ability to form the imine adduct); K81A (mutant of pyridoxal 5'-phosphate synthase subunit (Pdx1) does not form the imine adduct); K81R (mutant of pyridoxal 5'-phosphate synthase subunit (Pdx1) does not form the imine adduct)
pH optimum: 8 (assay at)
Temperature optimum: 37 °C (assay at)

Jochmann, N.; G๖tker, S.; Tauch, A. Positive transcriptional control of the pyridoxal phosphate biosynthesis genes pdxST by the MocR-type regulator PdxR of Corynebacterium glutamicum ATCC 13032 (2011), Microbiology, 157, 77-88.
Organisms: Corynebacterium glutamicum, Corynebacterium glutamicum NJ0898
Function: malfunction (deletion of the pdxST genes in Corynebacterium glutamicum NJ0898 results in vitamin B6 auxotrophy, which is restored by external pyridoxal, pyridoxal 5'-phosphate or pyridoxamine) [Corynebacterium glutamicum]
Expression: down-regulated (expression of pdxS and pdxT is significantly reduced in the presence of pyridoxal or pyridoxal 5'-phosphate, whereas supplementing with pyridoxamine or pyridoxine shows no effect on pdxST expression) [Corynebacterium glutamicum]; up-regulated (the transcription regulator PdxR controls the biosynthesis of pyridoxal or pyridoxal 5'-phosphate in Corynebacterium glutamicum by activating the expression of the pyridoxal or pyridoxal 5'-phosphate synthase genes pdxST) [Corynebacterium glutamicum]

Hanes, J.W.; Keresztes, I.; Begley, T.P. 13C NMR snapshots of the complex reaction coordinate of pyridoxal phosphate synthase (2008), Nat. Chem. Biol., 4, 425-430.
Organisms: Bacillus subtilis
Substrates and products: D-ribose 5-phosphate + D-glyceraldehyde 3-phosphate + L-glutamine -> pyridoxal 5'-phosphate + L-glutamate + 3 H2O + phosphate (mechanistic studies. Pdx2 has glutaminase activity and channels ammonia to the active site of the PLP synthase subunit, Pdx1, where ribose-5-phosphate, glyceraldehyde-3-phosphate, and ammonia are condensed in a complex series of reactions. Under pre-steady-state conditions, a chromophoric intermediate is observed that accumulates upon addition of only two of the substrates, D-ribose 5-phosphate and glutamine. The intermediate is covalently bound to the protein. The phosphate unit of R5P is eliminated rather than hydrolyzed in route to intermediate formation); D-ribose 5-phosphate + D-glyceraldehyde 3-phosphate + L-glutamine -> pyridoxal 5'-phosphate + L-glutamate + 3 H2O + phosphate (the synthase subunit of this enzyme, Pdx1, operates in concert with the glutaminase subunit, Pdx2, to catalyze the complex condensation of ribose 5-phosphate, glutamine and glyceraldehyde 3-phosphate to form pyridoxal 5'-phosphate. Many if not all of the reaction intermediates are covalently bound to the synthase subunit, thus making them difficult to isolate and characterize. By denaturing the enzyme at points along the reaction coordinate, the structures of three covalently bound intermediates are solved. Thes analysis reveals a 1,5 migration of the lysine amine linking the intermediate to the enzyme during the conversion of ribose 5-phosphate to pyridoxal 5'-phosphate)
Names used: Pdx1 (pyridoxal 5'-phosphate synthase subunit); PDX2 (glutaminase subunit)

Strohmeier, M.; Raschle, T.; Mazurkiewicz, J.; Rippe, K.; Sinning, I.; Fitzpatrick, T.B.; Tews, I. Structure of a bacterial pyridoxal 5'-phosphate synthase complex (2006), Proc. Natl. Acad. Sci. USA, 103, 19284-19289.
Organisms: Bacillus subtilis
Protein: pdxS (P37527), pdxT (P37528) (P37527: pyridoxal 5'-phosphate synthase subunit Pdx1 (pdxS), and P37528: glutaminase subunit Pdx2 (PdxT))
Subunits: the pyridoxal 5'-phosphate synthase complex is made up of 24 protein units assembled like a cogwheel, a dodecameric Pdx1 to which 12 Pdx2 subunits attach. Macromolecular assembly is directed by an N-terminalalpha-helix on the synthase. Interaction with the synthase subunit leads to glutaminase activation, resulting in formation of an oxyanion hole, a prerequisite for catalysis
Temperature optimum: 37 °C (assay at)
Crystal structure: hanging-drop vapor diffusion, 3D structure of the pyridoxal 5'-phosphate synthase complex with substrate glutamine bound as well as those of the individual synthase and glutaminase subunits Pdx1 and Pdx2, respectively. The complex is made up of 24 protein units assembled like a cogwheel, a dodecameric Pdx1 to which 12 Pdx2 subunits attach. Macromolecular assembly is directed by an N-terminalalpha-helix on the synthase. Interaction with the synthase subunit leads to glutaminase activation, resulting in formation of an oxyanion hole, a prerequisite for catalysis
Cloning: expression in Escherichia coli
Names used: PLP synthase

Yoon, J.Y.; Park, C.R.; Lee, H.H.; Suh, S.W. Overexpression, crystallization and preliminary X-ray crystallographic analysis of pyridoxal biosynthesis lyase PdxS from Pyrococcus horikoshii (2012), Acta Crystallogr. Sect. F, 68, 440-442.
Organisms: Pyrococcus horikoshii, Pyrococcus horikoshii OT-3
Protein: pdxS (O59080) [Pyrococcus horikoshii, Pyrococcus horikoshii OT-3]
Substrates and products: ribulose 5-phosphate + glyceraldehyde 3-phosphate + NH3 -> pyridoxal 5'-phosphate + 4 H2O + phosphate [Pyrococcus horikoshii]
Subunits: homohexamer (6 * 37014, calculated, dynamic light-scattering analysis) [Pyrococcus horikoshii]
Molecular weight: 37014 Da (6 * 37014, calculated, dynamic light-scattering analysis) [Pyrococcus horikoshii]; 200000 Da (dynamic light-scattering analysis) [Pyrococcus horikoshii]
Crystal structure: crystallization at 22°C using 2-methyl-2,4-pentanediol as a precipitant. Crystals of PdxS diffract to 2.61 A resolution and belong to the monoclinic space group P2(1), with unit-cell parameters a = 59.30, b = 178.56, c = 109.23 A, beta = 102.97°. The asymmetric unit contained six monomers [Pyrococcus horikoshii]; hanging-drop vapour-diffusion method, 296 K, 2-methyl-2,4-pentanediol [Pyrococcus horikoshii]
Cloning: expressed in Escherichia coli Rosetta2 (DE3) pLysS [Pyrococcus horikoshii]; overexpression in Escherichia coli [Pyrococcus horikoshii]
Purification: ion exchange chromatography (Q Sepharose), gel filtration [Pyrococcus horikoshii]
Names used: PdxS [Pyrococcus horikoshii]; PdxS (PdxS catalyses the condensation of ribulose 5-phosphate, glyceraldehyde 3-phosphate and ammonia, while glutamine amidotransferase (PdxT) catalyses the production of ammonia from glutamine. PdxS and PdxT form a complex) [Pyrococcus horikoshii]; Ph1355 [Pyrococcus horikoshii]; pyridoxal biosynthesis lyase [Pyrococcus horikoshii]

Matsuura, A.; Yoon, J.Y.; Yoon, H.J.; Lee, H.H.; Suh, S.W. Crystal structure of pyridoxal biosynthesis lyase PdxS from Pyrococcus horikoshii (2012), Mol. Cells, 34, 407-412.
Organisms: Pyrococcus horikoshii, Pyrococcus horikoshii OT-3
Protein: pdxS (O59080) [Pyrococcus horikoshii, Pyrococcus horikoshii OT-3]
Substrates and products: D-ribose 5-phosphate + glyceraldehyde 3-phosphate + NH4+ -> pyridoxal 5'-phosphate + 4 H2O + phosphate [Pyrococcus horikoshii, Pyrococcus horikoshii OT-3]
Subunits: hexamer (PdxS exists as a hexamer or dodecamer depending on species and makes a 1:1 complex with PdxT. Pyrococcus horikoshii PdxS forms hexamer in solution. It has a 37 amino acids insertion region, which is found in some archaeal PdxS proteins. This additional insertion perturbs dodecamer formation of Pyrococcus horikoshii PdxS) [Pyrococcus horikoshii]; homohexamer (gel filtration) [Pyrococcus horikoshii]
Crystal structure: 2-methyl-2,4-pentanediol [Pyrococcus horikoshii]; crystallized at 23°C using 2-methyl-2,4-pentanediol as a precipitant. Crystals of apo and ribose 5'-phosphate complex forms of PdxS diffract to 2.7 A and 3.1 A resolution, respectively, and belong to the monoclinic space group P2(1) [Pyrococcus horikoshii]
Cloning: expressed in Escherichia coli Rosetta2 (DE3) pLysS [Pyrococcus horikoshii]; overexpressed in Escherichia coli strain Rosetta2 (DE3) [Pyrococcus horikoshii]
Names used: PdxS [Pyrococcus horikoshii]; pyridoxal biosynthesis lyase PdxS [Pyrococcus horikoshii]

Zhang, X.; Teng, Y.; Liu, J.; He, Y.; Zhou, K.; Chen, Y.; Zhou, C. Structural insights into the catalytic mechanism of the yeast pyridoxal 5-phosphate synthase Snz1 (2010), Biochem. J., 432, 445-450.
Organisms: Saccharomyces cerevisiae
Protein: SNZ1 (Q03148)
Substrates and products: ribulose 5-phosphate + glyceraldehyde 3-phosphate + NH4+ -> pyridoxal 5'-phosphate + 4 H2O + phosphate
Variants: E116A (activity as the wild-type protein); K117A (no synthesis of pyridoxal 5'-phosphate, capacity to catalyse dihydroxyacetone phosphate isomerization); K148A (no synthesis of pyridoxal 5'-phosphate, capacity to catalyse dihydroxyacetone phosphate isomerization); K240A (activity as the wild-type protein); R136A/R137A (no synthesis of pyridoxal 5'-phosphate, dihydroxyacetone phosphate isomerization activity as the wild-type protein); R164A (completely inactive, dihydroxyacetone phosphate isomerization activity as the wild-type protein)
Crystal structure: hanging-drop vapour diffusion method, 16°C
Cloning: His-tagged protein expressed in Escherichia coli BL21 (DE3)
Purification: immobilized metal ion affinity chromatography (Ni2+), gel filtration
Names used: pyridoxal 5-phosphate synthase Snz1; Snz1

Reeksting, S.; Müller, I.; Burger, P.; Burgos, E.; Salmon, L.; Louw, A.; Birkholtz, L.; Wrenger, C. Exploring inhibition of Pdx1, a component of the PLP synthase complex of the human malaria parasite Plasmodium falciparum (2013), Biochem. J., 449, 175-187.
Organisms: Plasmodium falciparum
Substrates and products: D-ribose 5-phosphate + glyceraldehyde 3-phosphate + NH4+ -> pyridoxal 5'-phosphate + 4 H2O + phosphate
Inhibitors (-): 2-deoxy-D-ribose 5-phosphate (at 12 mM 56% residual activity); 4-phospho-D-erythronhydrazide; D-erythronhydrazide; D-erythrose; D-erythrose 4-phosphate
IC50: 0.016 mM for 4-phospho-D-erythronhydrazide (Pdx1 in the heteromeric pyridoxal 5'-phosphate synthase complex, pH 8.0, 37°C); 0.043 mM for 4-phospho-D-erythronhydrazide (Pdx1, pH 8.0, 37°C); 0.902 mM for D-erythronhydrazide (Pdx1, pH 8.0, 37°C); 3.7 mM for D-erythrose 4-phosphate (Pdx1, pH 8.0, 37°C); 160 mM for D-erythrose (Pdx1, pH 8.0, 37°C)
Variants: D26A/K83A/K151A (no formation of an internal chromophore with characteristic absorbance at 320 nm during reaction (observed with wild type protein)); E136A/R139A/R140A (formation of an internal chromophore with characteristic absorbance at 320 nm during reaction (also observed with wild type protein)); multiple deletion mutant proteins; R167A (reduced formation of an internal chromophore with characteristic absorbance at 320 nm during reaction (observed with wild type protein), 50% wild type activity); R85A/H88A/E91A (no formation of an internal chromophore with characteristic absorbance at 320 nm during reaction (observed with wild type protein), dodecameric assembly prevented)
Cloning: Strep-Tag-fusion proteins expressed in Escherichia coli BLR (DE3)
Purification: affinity chromatography using the Strep-Tag
Names used: Pdx1 (pyridoxal 5'-phosphate synthase complex consits of Pdx1 and Pdx2)

Derrer, B.; Windeisen, V.; Guedez Rodriguez, G.; Seidler, J.; Gengenbacher, M.; Lehmann, W.; Rippe, K.; Sinning, I.; Tews, I.; Kappes, B. Defining the structural requirements for ribose 5-phosphate-binding and intersubunit cross-talk of the malarial pyridoxal 5-phosphate synthase (2010), FEBS Lett., 584, 4169-4174.
Organisms: Plasmodium falciparum
Protein: pdx1 (C6KT50)
Substrates and products: D-ribose 5-phosphate + glyceraldehyde 3-phosphate + L-glutamine -> pyridoxal 5'-phosphate + L-glutamate + 3 H2O + phosphate (in the presence of Pdx2); D-ribose 5-phosphate + glyceraldehyde 3-phosphate + NH4+ -> pyridoxal 5'-phosphate + 4 H2O + phosphate (in the absence of Pdx2)
Specific activity: 0.00025 µmol/min/mg (DELTA 279-301 protein, in the presence of Pdx2, pH 8.0, 37°C); 0.000779 µmol/min/mg (wild-type protein, in the presence of Pdx2, pH 8.0, 37°C)
Variants: DELTA 270-301 (mainly monomer, Pdx2 activation, no pyridoxal 5'-phosphate synthesis); DELTA 273-301 (dodecamer, Pdx2 activation, no pyridoxal 5'-phosphate synthesis); DELTA 279-301 (dodecamer, Pdx2 activation, reduced pyridoxal 5'-phosphate synthesis); DELTA 287-301 (dodecamer, Pdx2 activation, precipitates upon addition of glyceraldehyd 3-phosphate); DELTA 293-301 (behaviour like DELTA 287-301); DELTA 295-301 (behaviour like DELTA 287-301); S270A/DELTA 273-301 (dodecamer)
Subunits: dodecamer (12 * 29000, two interacting hexamers, analytical ultracentrifugation, 35320.7 Da determined by ESI-MS)
Molecular weight: 29000 Da (12 * 29000, two interacting hexamers, analytical ultracentrifugation, 35320.7 Da determined by ESI-MS); 363000 Da (analytical ultracentrifugation, 420000 calculated)
Cloning: His-tagged protein expressed in Escherichia coli BL21-CodonPlus(DE3)-RIL
Purification: immobilized metal ion affinity chromatography (Ni2+), gel filtration
Names used: pyridoxal 5-phosphate synthase (complex of Pdx1 and Pdx2)

Moccand, C.; Kaufmann, M.; Fitzpatrick, T. It takes two to Tango: Defining an essential second active site in pyridoxal 5'-phosphate synthase (2011), PLoS ONE, 6, e16042.
Organisms: Bacillus subtilis
Substrates and products: D-ribose 5-phosphate + glyceraldehyde 3-phosphate + L-glutamine -> pyridoxal 5'-phosphate + L-glutamate + 3 H2O + phosphate (in the presence of Pdx1 and Pdx2)
KM: 0.026 mM for D-ribose 5-phosphate (pyridoxal 5'-phosphate formation, His-tagged K187A mutant Pdx1 protein, pH 7.5, 37°C); 0.032 mM for D-ribose 5-phosphate (pyridoxal 5'-phosphate formation, wild-type protein, pH 7.5, 37°C); 0.035 mM for D-ribose 5-phosphate (pyridoxal 5'-phosphate formation, His-tagged H115A mutant Pdx1 protein, pH 7.5, 37°C); 0.04 mM for D-ribose 5-phosphate (pyridoxal 5'-phosphate formation, His-tagged E105D mutant Pdx1 protein, pH 7.5, 37°C); 0.04 mM for D-ribose 5-phosphate (pyridoxal 5'-phosphate formation, His-tagged wild-type protein, pH 7.5, 37°C); 0.043 mM for D-ribose 5-phosphate (pyridoxal 5'-phosphate formation, His-tagged H115A/R138A mutant Pdx1 protein, pH 7.5, 37°C); 0.043 mM for D-ribose 5-phosphate (pyridoxal 5'-phosphate formation, R288K mutant Pdx1 protein, pH 7.5, 37°C); 0.044 mM for D-ribose 5-phosphate (pyridoxal 5'-phosphate formation, His-tagged R138A mutant Pdx1 protein, pH 7.5, 37°C); 0.122 mM for D-ribose 5-phosphate (pyridoxal 5'-phosphate formation, R288A mutant Pdx1 protein, pH 7.5, 37°C); 0.155 mM for glyceraldehyde 3-phosphate (pyridoxal 5'-phosphate formation, His-tagged wild-type protein, pH 7.5, 37°C); 0.186 mM for glyceraldehyde 3-phosphate (pyridoxal 5'-phosphate formation, wild-type protein, pH 7.5, 37°C); 0.195 mM for glyceraldehyde 3-phosphate (pyridoxal 5'-phosphate formation, R288K mutant Pdx1 protein, pH 7.5, 37°C); 0.22 mM for glyceraldehyde 3-phosphate (pyridoxal 5'-phosphate formation, R288A mutant Pdx1 protein, pH 7.5, 37°C); 0.229 mM for glyceraldehyde 3-phosphate (pyridoxal 5'-phosphate formation, His-tagged H115A mutant Pdx1 protein, pH 7.5, 37°C); 0.249 mM for glyceraldehyde 3-phosphate (pyridoxal 5'-phosphate formation, His-tagged E105D mutant Pdx1 protein, pH 7.5, 37°C); 0.262 mM for glyceraldehyde 3-phosphate (pyridoxal 5'-phosphate formation, His-tagged R138A mutant Pdx1 protein, pH 7.5, 37°C); 0.267 mM for glyceraldehyde 3-phosphate (pyridoxal 5'-phosphate formation, His-tagged K187A mutant Pdx1 protein, pH 7.5, 37°C); 0.307 mM for glyceraldehyde 3-phosphate (pyridoxal 5'-phosphate formation, His-tagged H115A/R138A mutant Pdx1 protein, pH 7.5, 37°C); 0.93 mM for L-glutamine (Pdx2 glutaminase activity, R288K mutant Pdx1 protein, pH 7.5, 37°C); 1.12 mM for L-glutamine (Pdx2 glutaminase activity, His-tagged E105D mutant Pdx1 protein, pH 7.5, 37°C); 1.16 mM for L-glutamine (Pdx2 glutaminase activity, His-tagged wild-type protein, pH 7.5, 37°C); 1.16 mM for L-glutamine (Pdx2 glutaminase activity, wild-type protein, pH 7.5, 37°C); 1.2 mM for L-glutamine (Pdx2 glutaminase activity, R288A mutant Pdx1 protein, pH 7.5, 37°C); 1.31 mM for L-glutamine (Pdx2 glutaminase activity, His-tagged K187A mutant Pdx1 protein, pH 7.5, 37°C); 1.33 mM for L-glutamine (Pdx2 glutaminase activity, His-tagged H115A mutant Pdx1 protein, pH 7.5, 37°C); 1.44 mM for L-glutamine (Pdx2 glutaminase activity, His-tagged H115A/R138A mutant Pdx1 protein, pH 7.5, 37°C); 1.54 mM for L-glutamine (Pdx2 glutaminase activity, His-tagged R138A mutant Pdx1 protein, pH 7.5, 37°C)
kcat: 0.0001 s-1 for D-ribose 5-phosphate (pyridoxal 5'-phosphate formation, His-tagged H115A/R138A mutant Pdx1 protein, pH 7.5, 37°C); 0.00013 s-1 for D-ribose 5-phosphate (pyridoxal 5'-phosphate formation, His-tagged H115A mutant Pdx1 protein, pH 7.5, 37°C); 0.0002 s-1 for D-ribose 5-phosphate (pyridoxal 5'-phosphate formation, His-tagged E105D mutant Pdx1 protein, pH 7.5, 37°C); 0.0002 s-1 for D-ribose 5-phosphate (pyridoxal 5'-phosphate formation, His-tagged R138A mutant Pdx1 protein, pH 7.5, 37°C); 0.0005 s-1 for D-ribose 5-phosphate (pyridoxal 5'-phosphate formation, His-tagged K187A mutant Pdx1 protein, pH 7.5, 37°C); 0.0005 s-1 for D-ribose 5-phosphate (pyridoxal 5'-phosphate formation, R288A mutant Pdx1 protein, pH 7.5, 37°C); 0.00055 s-1 for D-ribose 5-phosphate (pyridoxal 5'-phosphate formation, wild-type protein, pH 7.5, 37°C); 0.0006 s-1 for D-ribose 5-phosphate (pyridoxal 5'-phosphate formation, His-tagged wild-type protein, pH 7.5, 37°C); 0.00062 s-1 for D-ribose 5-phosphate (pyridoxal 5'-phosphate formation, R288K mutant Pdx1 protein, pH 7.5, 37°C); 0.022 s-1 for L-glutamine (Pdx2 glutaminase activity, His-tagged H115A mutant Pdx1 protein, pH 7.5, 37°C); 0.024 s-1 for L-glutamine (Pdx2 glutaminase activity, His-tagged H115A/R138A mutant Pdx1 protein, pH 7.5, 37°C); 0.024 s-1 for L-glutamine (Pdx2 glutaminase activity, His-tagged K187A mutant Pdx1 protein, pH 7.5, 37°C); 0.024 s-1 for L-glutamine (Pdx2 glutaminase activity, His-tagged R138A mutant Pdx1 protein, pH 7.5, 37°C); 0.024 s-1 for L-glutamine (Pdx2 glutaminase activity, His-tagged wild-type protein, pH 7.5, 37°C); 0.026 s-1 for L-glutamine (Pdx2 glutaminase activity, His-tagged E105D mutant Pdx1 protein, pH 7.5, 37°C); 0.0295 s-1 for L-glutamine (Pdx2 glutaminase activity, wild-type protein, pH 7.5, 37°C); 0.0305 s-1 for L-glutamine (Pdx2 glutaminase activity, R288A mutant Pdx1 protein, pH 7.5, 37°C); 0.0307 s-1 for L-glutamine (Pdx2 glutaminase activity, R288K mutant Pdx1 protein, pH 7.5, 37°C)
kcat/KM: 0.00033 mM-1 s-1 for glyceraldehyde 3-phosphate (pyridoxal 5'-phosphate formation, His-tagged H115A/R138A mutant Pdx1 protein, pH 7.5, 37°C); 0.00058 mM-1 s-1 for glyceraldehyde 3-phosphate (pyridoxal 5'-phosphate formation, His-tagged H115A mutant Pdx1 protein, pH 7.5, 37°C); 0.00077 mM-1 s-1 for glyceraldehyde 3-phosphate (pyridoxal 5'-phosphate formation, His-tagged R138A mutant Pdx1 protein, pH 7.5, 37°C); 0.00093 mM-1 s-1 for glyceraldehyde 3-phosphate (pyridoxal 5'-phosphate formation, His-tagged E105D mutant Pdx1 protein, pH 7.5, 37°C); 0.0019 mM-1 s-1 for glyceraldehyde 3-phosphate (pyridoxal 5'-phosphate formation, His-tagged K187A mutant Pdx1 protein, pH 7.5, 37°C); 0.0023 mM-1 s-1 for D-ribose 5-phosphate (pyridoxal 5'-phosphate formation, His-tagged H115A/R138A mutant Pdx1 protein, pH 7.5, 37°C); 0.0023 mM-1 s-1 for glyceraldehyde 3-phosphate (pyridoxal 5'-phosphate formation, R288A mutant Pdx1 protein, pH 7.5, 37°C); 0.003 mM-1 s-1 for glyceraldehyde 3-phosphate (pyridoxal 5'-phosphate formation, wild-type protein, pH 7.5, 37°C); 0.0032 mM-1 s-1 for glyceraldehyde 3-phosphate (pyridoxal 5'-phosphate formation, R288K mutant Pdx1 protein, pH 7.5, 37°C); 0.0038 mM-1 s-1 for D-ribose 5-phosphate (pyridoxal 5'-phosphate formation, His-tagged H115A mutant Pdx1 protein, pH 7.5, 37°C); 0.0039 mM-1 s-1 for glyceraldehyde 3-phosphate (pyridoxal 5'-phosphate formation, His-tagged wild-type protein, pH 7.5, 37°C); 0.0041 mM-1 s-1 for D-ribose 5-phosphate (pyridoxal 5'-phosphate formation, R288A mutant Pdx1 protein, pH 7.5, 37°C); 0.0046 mM-1 s-1 for D-ribose 5-phosphate (pyridoxal 5'-phosphate formation, His-tagged R138A mutant Pdx1 protein, pH 7.5, 37°C); 0.0058 mM-1 s-1 for D-ribose 5-phosphate (pyridoxal 5'-phosphate formation, His-tagged E105D mutant Pdx1 protein, pH 7.5, 37°C); 0.015 mM-1 s-1 for D-ribose 5-phosphate (pyridoxal 5'-phosphate formation, His-tagged wild-type protein, pH 7.5, 37°C); 0.0154 mM-1 s-1 for D-ribose 5-phosphate (pyridoxal 5'-phosphate formation, R288K mutant Pdx1 protein, pH 7.5, 37°C); 0.016 mM-1 s-1 for L-glutamine (Pdx2 glutaminase activity, His-tagged H115A/R138A mutant Pdx1 protein, pH 7.5, 37°C); 0.016 mM-1 s-1 for L-glutamine (Pdx2 glutaminase activity, His-tagged R138A mutant Pdx1 protein, pH 7.5, 37°C); 0.017 mM-1 s-1 for L-glutamine (Pdx2 glutaminase activity, His-tagged H115A mutant Pdx1 protein, pH 7.5, 37°C); 0.0172 mM-1 s-1 for D-ribose 5-phosphate (pyridoxal 5'-phosphate formation, wild-type protein, pH 7.5, 37°C); 0.018 mM-1 s-1 for L-glutamine (Pdx2 glutaminase activity, His-tagged K187A mutant Pdx1 protein, pH 7.5, 37°C); 0.0192 mM-1 s-1 for D-ribose 5-phosphate (pyridoxal 5'-phosphate formation, His-tagged K187A mutant Pdx1 protein, pH 7.5, 37°C); 0.021 mM-1 s-1 for L-glutamine (Pdx2 glutaminase activity, His-tagged wild-type protein, pH 7.5, 37°C); 0.024 mM-1 s-1 for L-glutamine (Pdx2 glutaminase activity, His-tagged E105D mutant Pdx1 protein, pH 7.5, 37°C); 0.026 mM-1 s-1 for L-glutamine (Pdx2 glutaminase activity, R288A mutant Pdx1 protein, pH 7.5, 37°C); 0.026 mM-1 s-1 for L-glutamine (Pdx2 glutaminase activity, wild-type protein, pH 7.5, 37°C); 0.033 mM-1 s-1 for L-glutamine (Pdx2 glutaminase activity, R288K mutant Pdx1 protein, pH 7.5, 37°C)
Variants: E105D (Pdx1); H115A (Pdx1); H115A/R138A (Pdx1); H170N (Pdx2, catalytically inert); K187A (Pdx1, 84% of wild-type activity); R138A (Pdx1); R288A (Pdx1, able to activate Pdx2); R288K (Pdx1, able to activate Pdx2)
Molecular weight: 32830 Da (unmodified Pdx1, ESI-MS)
Cloning: Pdx1 and Pdx2 with and without His-tag expressed
Names used: pyridoxal 5'-phosphate synthase

Guedez, G.; Hipp, K.; Windeisen, V.; Derrer, B.; Gengenbacher, M.; Böttcher, B.; Sinning, I.; Kappes, B.; Tews, I. Assembly of the eukaryotic PLP-synthase complex from Plasmodium and activation of the Pdx1 enzyme (2012), Structure, 20, 172-184.
Organisms: Plasmodium berghei, Plasmodium falciparum
Protein: PBANKA_1120200 (A0A509AM71) [Plasmodium berghei]
Substrates and products: D-ribose 5-phosphate + glyceraldehyde 3-phosphate + L-glutamine -> pyridoxal 5'-phosphate + L-glutamate + 3 H2O + phosphate [Plasmodium falciparum, Plasmodium berghei]; D-ribose 5-phosphate + glyceraldehyde 3-phosphate + NH4+ -> pyridoxal 5'-phosphate + 4 H2O + phosphate (in the absence of Pdx2) [Plasmodium falciparum, Plasmodium berghei]
Specific activity: 0.00025 µmol/min/mg (L82A mutant Pdx1, NH4Cl as NH3+ donor, pyridoxal 5'-phosphate synthesis, pH 8, 37°C) [Plasmodium berghei]; 0.00031 µmol/min/mg (M103A mutant Pdx1, NH4Cl as NH3+ donor, pyridoxal 5'-phosphate synthesis, pH 8, 37°C) [Plasmodium berghei]; 0.00042 µmol/min/mg (M103A mutant Pdx1/Pdx2 complex, pyridoxal 5'-phosphate synthesis, pH 8, 37°C) [Plasmodium berghei]; 0.0007 µmol/min/mg (Pdx1/Pdx2 complex, pyridoxal 5'-phosphate synthesis, pH 8, 37°C) [Plasmodium falciparum]; 0.0008 µmol/min/mg (M148L mutant Pdx1, NH4Cl as NH3+ donor, pyridoxal 5'-phosphate synthesis, pH 8, 37°C) [Plasmodium berghei]; 0.0009 µmol/min/mg (Pdx1, NH4Cl as NH3+ donor, pyridoxal 5'-phosphate synthesis, pH 8, 37°C) [Plasmodium berghei]; 0.0009 µmol/min/mg (Pdx1/Plasmodium berghei Pdx2 complex, pyridoxal 5'-phosphate synthesis, pH 8, 37°C) [Plasmodium falciparum]; 0.0009 µmol/min/mg (Plasmodium falciparum Pdx1/Pdx2 complex, pyridoxal 5'-phosphate synthesis, pH 8, 37°C) [Plasmodium berghei]; 0.0011 µmol/min/mg (Pdx1/Pdx2 complex, pyridoxal 5'-phosphate synthesis, pH 8, 37°C) [Plasmodium berghei]; 0.0012 µmol/min/mg (L82A mutant Pdx1/Pdx2 complex, pyridoxal 5'-phosphate synthesis, pH 8, 37°C) [Plasmodium berghei]; 0.0013 µmol/min/mg (Pdx1/Plasmodium falciparum Pdx2 complex, pyridoxal 5'-phosphate synthesis, pH 8, 37°C) [Plasmodium berghei]; 0.0013 µmol/min/mg (Plasmodium berghei Pdx1/Pdx2 complex, pyridoxal 5'-phosphate synthesis, pH 8, 37°C) [Plasmodium falciparum]; 0.0015 µmol/min/mg (M46I mutant Pdx1, NH4Cl as NH3+ donor, pyridoxal 5'-phosphate synthesis, pH 8, 37°C) [Plasmodium berghei]; 0.0018 µmol/min/mg (M19V mutant Pdx1/Pdx2 complex, pyridoxal 5'-phosphate synthesis, pH 8, 37°C) [Plasmodium berghei]; 0.002 µmol/min/mg (M19V mutant Pdx1, NH4Cl as NH3+ donor, pyridoxal 5'-phosphate synthesis, pH 8, 37°C) [Plasmodium berghei]; 0.0028 µmol/min/mg (M46I mutant Pdx1/Pdx2 complex, pyridoxal 5'-phosphate synthesis, pH 8, 37°C) [Plasmodium berghei]; 0.0037 µmol/min/mg (M148L mutant Pdx1/Pdx2 complex, pyridoxal 5'-phosphate synthesis, pH 8, 37°C) [Plasmodium berghei]; 0.087 µmol/min/mg (M19V mutant Pdx1/Pdx2 complex, glutaminase activity, pH 8, 30°C) [Plasmodium berghei]; 0.115 µmol/min/mg (L82A mutant Pdx1/Pdx2 complex, glutaminase activity, pH 8, 30°C) [Plasmodium berghei]; 0.126 µmol/min/mg (M103F mutant Pdx1/Pdx2 complex, glutaminase activity, pH 8, 30°C) [Plasmodium berghei]; 0.15 µmol/min/mg (Pdx1/Pdx2 complex, glutaminase activity, pH 8, 30°C) [Plasmodium berghei]; 0.175 µmol/min/mg (Pdx1/Plasmodium berghei Pdx2 complex, glutaminase activity, pH 8, 30°C) [Plasmodium falciparum]; 0.175 µmol/min/mg (Plasmodium falciparum Pdx1/Pdx2 complex, glutaminase activity, pH 8, 30°C) [Plasmodium berghei]; 0.178 µmol/min/mg (M103A mutant Pdx1/Pdx2 complex, glutaminase activity, pH 8, 30°C) [Plasmodium berghei]; 0.229 µmol/min/mg (M148L mutant Pdx1/Pdx2 complex, glutaminase activity, pH 8, 30°C) [Plasmodium berghei]; 0.233 µmol/min/mg (Pdx1/Plasmodium falciparum Pdx2 complex, glutaminase activity, pH 8, 30°C) [Plasmodium berghei]; 0.233 µmol/min/mg (Plasmodium berghei Pdx1/Pdx2 complex, glutaminase activity, pH 8, 30°C) [Plasmodium falciparum]; 0.26 µmol/min/mg (Pdx1/Pdx2 complex, glutaminase activity, pH 8, 30°C) [Plasmodium falciparum]; 0.284 µmol/min/mg (M46I mutant Pdx1/Pdx2 complex, glutaminase activity, pH 8, 30°C) [Plasmodium berghei]
Variants: H196N (Pdx2, catalytically inactive) [Plasmodium falciparum]; H199N (Pdx2) [Plasmodium berghei]; L82A (Pdx1) [Plasmodium berghei]; M103A (Pdx1) [Plasmodium berghei]; M103F (Pdx1) [Plasmodium berghei]; M148L (Pdx1) [Plasmodium berghei]; M19V (Pdx1) [Plasmodium berghei]; M46I (Pdx1) [Plasmodium berghei]
Subunits: homododecamer (Pdx1, random association pattern of up to 12 Pdx2 subunits to the Pdx1 dodecamer) [Plasmodium falciparum, Plasmodium berghei]
Crystal structure: chimeric complex of Pdx2 and Pdx1 from Plasmodium berghei [Plasmodium falciparum]; Pdx1, chimeric complex of Pdx1 and Pdx2 from Plasmodium falciparum [Plasmodium berghei]
Cloning: His-tagged subunits Pdx1 and Pdx2 expressed in Escherichia coli BL21-CodonPlus (DE3)-RIL [Plasmodium falciparum, Plasmodium berghei]
Purification: immobilized metal ion affinity chromatography (Ni2+), gel filtration [Plasmodium falciparum, Plasmodium berghei]
Names used: PLP-synthase complex [Plasmodium falciparum, Plasmodium berghei]